YIA6 (SGD:S000001268)
Organism: Saccharomyces cerevisiae S288C
Type: Gene Ontology causal activity model

Annotated activities:
- YIA6 has NAD transmembrane transporter activity [PMID 16291748]
- YIA6 acts in NAD transmembrane transport [PMID 16291748]
- YIA6 acts in pyruvate import into mitochondria [PMID 12887330]
Other statements:
- YIA6 (located in mitochondrion) [PMID 24769239]